EC 2.3.1.86: fatty-acyl-CoA synthase system (BRENDA) (part 1 of 2)
BRENDA pathways: lipid metabolism; palmitate biosynthesis
KEGG pathways: Fatty acid biosynthesis
MetaCyc pathways: (5Z)-dodecenoate biosynthesis I; fatty acid biosynthesis initiation (mitochondria); fatty acid biosynthesis initiation (plant mitochondria); fatty acid biosynthesis initiation (type I); fatty acid biosynthesis initiation (type II); mupirocin biosynthesis; mycobacterial sulfolipid biosynthesis; mycolate biosynthesis; octanoyl-[acyl-carrier protein] biosynthesis (mitochondria, yeast); palmitate biosynthesis I (type I fatty acid synthase); palmitate biosynthesis II (type II fatty acid synthase); palmitate biosynthesis III; stearate biosynthesis III (fungi); streptorubin B biosynthesis; superpathway of fatty acid biosynthesis initiation; superpathway of mycolate biosynthesis; tetradecanoate biosynthesis (mitochondria)

Protein in Saccharomyces cerevisiae: studied in [Vagelos 1973, Wakil 1983, Stoops 1978a, Yein 1977, Lynen 1969, Stoops 1980, Engeser 1979a, Engeser 1979b, Schuster 1995, Leibundgut 2007, Lomakin 2007, Runguphan 2014, Henritzi 2018, Wernig 2020]; wild-type haploid strain X2180-1A and 52 fas-mutant strains [Schweizer 1973]; baker's yeast [Ziegenhorn 1972]; brewer's yeast [Wieland 1979]; wild type and protease-negative pep4-mutant [Stoops 1978b]; mutants lacking endogenous de novo fatty acid synthesis [Dittrich 1998]; FAS1 (P07149), FAS2 (P19097), TMA17 (Q12513) (P07149 i.e.subunit FAS1, P19097 i.e. subunit FAS2, Q12513 i.e. gamma-subunit Tma17) [Singh 2020]; FAS1 (P07149), FAS2 (P19097) (P07149 i.e. subunit FAS1, P19097 i.e. subunit FAS2) [Gajewski 2017b]; FAS1 (P07149), FAS2 (P19097) (P07149 i.e.subunit FAS1, P19097 i.e. subunit FAS2) [Fischer 2020]; FAS2 (P19097) [Martinez-Montans 2020]; FAS1 (P07149) (subunit FAS1) [Pozdniakova 2023]; FAS1 (P07149) [Blank 2023]
Reaction and mechanism in Saccharomyces cerevisiae: acetyl-CoA + 7 malonyl-CoA + 14 NADPH + 14 H+ = hexadecanoyl-CoA + 7 CoA + 7 CO2 + 14 NADP+ + 7 H2O (reaction mechanism) [Wakil 1983, Stoops 1980]; acetyl-CoA + 7 malonyl-CoA + 14 NADPH + 14 H+ = hexadecanoyl-CoA + 7 CoA + 7 CO2 + 14 NADP+ + 7 H2O (structure) [Wakil 1983, Stoops 1978b, Stoops 1980, Engeser 1979a]; acetyl-CoA + 7 malonyl-CoA + 14 NADPH + 14 H+ = hexadecanoyl-CoA + 7 CoA + 7 CO2 + 14 NADP+ + 7 H2O (structure and regulation) [Wakil 1983]; acetyl-CoA + 7 malonyl-CoA + 14 NADPH + 14 H+ = hexadecanoyl-CoA + 7 CoA + 7 CO2 + 14 NADP+ + 7 H2O reaction mechanism [Lynen 1969]
Natural substrates and products in Saccharomyces cerevisiae: acetyl-CoA + malonyl-CoA + NADH + NADPH -> ? (multifunctional enzyme involved in yeast fat metabolism) [Wakil 1983, Schweizer 1973, Ziegenhorn 1972, Wieland 1979, Stoops 1978a, Yein 1977, Stoops 1978b]; acetyl-CoA + malonyl-CoA + NADH + NADPH; comment, then products: multifunctional enzyme involved in yeast fat metabolism (not stated) [Lynen 1969]
Substrates and products in Saccharomyces cerevisiae: fatty acid synthetases of vertebrates and yeast are stable enzyme complexes of multifunctional polypeptide chains, the fatty acid synthetases of plants and E. coli consist of non-associated individual enzymes [Vagelos 1973]; acetyl-CoA + 7 malonyl-CoA + 7 NADH + 7 NADPH + 14 H+ -> palmitoyl-CoA + 7 CoA + 7 CO2 + 7 NAD+ + 7 NADP+ + 7 H2O (stable multifunctional enzyme complex: carries acetyl-CoA and malonyl-CoA transacylase, beta-ketoacyl reductase, beta-hydroxyacyl dehydrase activities on beta-subunits and condensing enzyme, i.e. beta-ketoacyl synthetase, enoylacyl reductase activities and acyl-carrier-protein components on alpha-subunits) [Wakil 1983]; acetyl-CoA + 7 malonyl-CoA + 7 NADH + 7 NADPH + 14 H+ -> palmitoyl-CoA + 7 CoA + 7 CO2 + 7 NAD+ + 7 NADP+ + 7 H2O [Schweizer 1973, Ziegenhorn 1972, Wieland 1979, Stoops 1978a, Yein 1977]; acetyl-CoA + 7 malonyl-CoA + 7 NADH + 7 NADPH + 14 H+ S-acetylpantetheine and S-malonylpantetheine and saturated acetyl-CoA derivatives can replace acetyl-CoA and malonyl-CoA; products: palmitoyl-CoA + 7 CoA + 7 CO2 + 7 NAD+ + 7 NADP+ + 7 H2O palmitoyl-CoA and steraoyl-CoA are main products, myristoyl-CoA is produced in small amounts [Lynen 1969]; acetyl-CoA + malonyl-CoA + NADH + NADPH multifunctional enzyme involved in yeast fat metabolism; products: (not stated) [Lynen 1969]; acetyl-CoA + 7 malonyl-CoA + 7 NADH + 7 NADPH + 14 H+ -> palmitoyl-CoA + 7 CoA + 7 CO2 + 7 NAD+ + 7 NADP+ + 7 H2O (intermediates are never released into the medium) [Engeser 1979a]; acetyl-CoA + 7 malonyl-CoA + 7 NADH + 7 NADPH + 14 H+ -> palmitoyl-CoA + 7 CoA + 7 CO2 + 7 NAD+ + 7 NADP+ + 7 H2O (mutants require acyl-CoA primers of 10 or more carbon atoms, maximal activity with 12-14 carbon atoms) [Dittrich 1998]; decanoyl-CoA + malonyl-CoA + NADPH + H+ -> ? [Dittrich 1998]; lauroyl-CoA + malonyl-CoA + NADPH + H+ -> ? [Dittrich 1998]; myristoyl-CoA + malonyl-CoA + NADPH + H+ -> ? [Dittrich 1998]; octanoyl-CoA + malonyl-CoA + NADPH + H+ -> ? [Dittrich 1998]
Cofactors in Saccharomyces cerevisiae: NADPH [Vagelos 1973, Dittrich 1998]; 4'-phosphopantetheine (4.0-5.0 mol per mol enzyme or about 1 mol per 2 subunits) [Wakil 1983, Stoops 1978b]; 4'-phosphopantetheine (4.0-5.0 mol per mol enzyme) [Wakil 1983]; 4'-phosphopantetheine (alpha-subunit bears prosthetic group) [Wakil 1983]; FMN (requirement, enoyl reductase activity, associated with beta-subunit, 6 mol per mol synthetase) [Wakil 1983]; NADPH (requirement) [Wakil 1983, Schweizer 1973, Ziegenhorn 1972, Wieland 1979, Stoops 1978a, Yein 1977, Stoops 1978b]; 4'-phosphopantetheine (requirement, pantetheinate-free mutants have no beta-ketoacyl synthetase activity) [Schweizer 1973]; FMN 4 mol FMN per mol of enzyme complex [Lynen 1969]; NADH requirement, 25% as efficient as NADPH [Lynen 1969]; NADPH requirement [Lynen 1969]
Activators (+) in Saccharomyces cerevisiae: cysteine (not) [Yein 1977]; no activation by DTT [Yein 1977]; cysteine activation [Lynen 1969]; glutathione activation [Lynen 1969]; ATP (stimulatory at suboptimal but not at saturating substrate concentrations) [Dittrich 1998]
Inhibitors (-) in Saccharomyces cerevisiae: 1,3-Dibromo-2-propanone [Wakil 1983]; iodoacetamide (beta-ketoacyl synthetase; no inhibition of acetyl transferase activity) [Ziegenhorn 1972]; N-ethylmaleimide (no inhibition of acetyl transferase activity) [Ziegenhorn 1972]; iodoacetamide no inhibition of acetyl transferase activity; pH-independent between 5.0 and 9.0 [Lynen 1969]; N-ethylmaleimide no inhibition of acetyl transferase activity; pH-dependent [Lynen 1969]; methylamine tungstad (inactivation within 24 h) [Stoops 1978b]; 1,3-Dibromo-2-propanone (complete inhibition at 0.005 mM after 1 min, cross-links alpha-, not beta-subunits, inhibits only beta-ketoacyl synthetase reaction, acetyl-CoA prevents, malonyl-CoA prevents only slightly) [Stoops 1980]; iodoacetamide (irreversible) [Stoops 1980]; 5,5'-dithio-bis(2-nitrobenzoic acid) (covalent binding to palmitoyl residues, malonyl-CoA protects) [Engeser 1979a]; 5,5'-dithio-bis(2-nitrobenzoic acid) [Engeser 1979b]
KM in Saccharomyces cerevisiae: kinetics of transacylase activity [Engeser 1979a]; 0.05 mM for lauroyl-CoA [Dittrich 1998]; 0.13 mM for palmitoyl-CoA [Dittrich 1998]; 0.33 mM for octanoyl-CoA [Dittrich 1998]; 0.4 mM for myristoyl-CoA [Dittrich 1998]; 0.83 mM for decanoyl-CoA [Dittrich 1998]
Specific activity in Saccharomyces cerevisiae: data of partial reactions of fatty acid synthetase, different fas-mutants of Saccharomyces cerevisiae [Schweizer 1973]; 0.53 µmol/min/mg [Schweizer 1973]; 1.25-1.75 µmol/min/mg (substrate: C2-unit) [Wieland 1979]; 2.5-3.5 µmol/min/mg (NADPH) [Wieland 1979]; comparison of partial activities of alpha- and beta-subunits with that of the native complex [Stoops 1978a]; 3 µmol/min/mg [Stoops 1978a, Stoops 1980]; specific activities of components [Yein 1977]; 0.062 µmol/min/mg (substrates: acetoacetyl-cysteamine, malonyl-CoA and NADPH) [Yein 1977]; 0.8-0.83 µmol/min/mg (malonyl-CoA) [Yein 1977]; 1.6 µmol/min/mg (substrates: acetoacetyl-CoA, malonyl-CoA and NADPH H) [Yein 1977]; 1.5-4 µmol/min/mg [Stoops 1978b]
Function in Saccharomyces cerevisiae: physiological function (translation machinery-associated protein Tma17 copurifies with FAS complex. 6 copies of Tma17p can simultaneously bind to one FAS molecule, binding follows a positive cooperativity. Tma17 acts as FAS gamma subunit regulating the activity in response to the abundance of cosubstrate NADPH) [Singh 2020]; metabolism (cotranslational assembly of yeast FAS. The N-terminus of subunit alpha (FAS2) intertwines with the C-terminus of subunt beta (FAS1) by getting sandwiched between a structured malonyl-palmitoyl-transferase core fold and a alpha67/alpha68 element. The cotranslationally formed interaction is sensitive to perturbations. The assembly of yeast FAS can also proceed when subunit borders are shifted. Linking subunits of FAS at the cotranslationally formed interface and introducing splitting sites at two other sites, within the alpha-helical bundle structure 4-helical bundle of subunit alpha and within the antiparallel 6-stranded beta-sheet of beta, leads to intact protein. The cotranslational assembly may not be strictly sequence- or site-specific) [Fischer 2020]; glycolytic enzyme Tdh3p interacts with the FAS1 mRNA, and is necessary for the periodic abundance of Fas1 in the cell cycle [Blank 2023]
Post-translational modification in Saccharomyces cerevisiae: phosphoprotein (residues S1440, S1640, and S1827 are phosphorylation sites, phosphomimetic mutations in these sites increase the biosynthesis of C18-containing lipids during fermentative growth) [Martinez-Montans 2020]
Variants in Saccharomyces cerevisiae: C1305A (peripheral SH-group defective) [Schuster 1995]; S180G (central SH-group defective) [Schuster 1995]; S5421Q (malonyl/palmitoyl transferase defective) [Schuster 1995]; S819Q (acyltransferase defective) [Schuster 1995]; T181G (central SH-group defective) [Schuster 1995]; R1834K (mutation in Fas1 gene. Mutant produces short-chain acyl-CoAs) [Henritzi 2018]; R1834K (mutation enables production of C8 faty acids with high specificity) [Wernig 2020]; I306A/G1250S (mutant displays best production of hexanoic acid, accounting for 90% of measured short-chain fatty acids, yield is 20 mg/l) [Gajewski 2017b]; I306A/G1250S/M1250W (mutant displays increased synthesis of short-chain fatty acids, yield is up to 66 mg/l) [Gajewski 2017b]; I306A/R1834K/F1279Y (mutant displays best production of octanoic acid, yield is 48 mg/l) [Gajewski 2017b]; I306A/R1834K/G1250S (mutant displays increased synthesis of short-chain fatty acids, yield is up to 118 mg/l) [Gajewski 2017b]; phosphomimetic mutations in the Fas2 phosphorylation sites S1440, S1640, and S1827 increase the biosynthesis of C18-containing PS, PE, PC, and PI lipids via the CDP-DAG, PE methylation, and Kennedy pathways when cultured in YPD medium. Biosynthesis of lipids having fatty acyl chains with 12-16 carbon atoms is markedly reduced [Martinez-Montans 2020]; functional replacement of either yeast FASI genes (FAS1 or FAS2) with a procaryotic FASII consisting of nine genes from Escherichia coli (acpP, acpS and fab -A, -B, -D, -F, -G, -H, -Z) as well as three from Arabidopsis thaliana (MOD1, FATA1 and FATB) lead to a strain with a maximum growth rate of 0.19 per h without exogenous fatty acids [Pozdniakova 2023]
Subunits in Saccharomyces cerevisiae: fatty acid synthetases of vertebrates and yeast are stable enzyme complexes of multifunctional polypeptide chains, the fatty acid synthetases of plants and Escherichia coli consist of non-associated individual enzymes [Vagelos 1973]; dodecamer (alpha6,beta6, 6 * 185000 + 6 * 180000, SDS-PAGE) [Wakil 1983]; dodecamer (alpha6,beta6, 6 * 213000 + 6 * 203000, Tris-glycine-SDS-PAGE) [Wakil 1983, Stoops 1978a, Stoops 1978b]; dodecamer (active enzyme centrifugation) [Stoops 1978b]; multifunctional subunits [Stoops 1980]
Molecular weight in Saccharomyces cerevisiae: alpha6beta6-complex of multifunctional subunits [Wakil 1983, Stoops 1978a, Stoops 1978b]; amino acid sequence of acyl-carrier-protein [Wakil 1983]; 180000 Da (alpha6,beta6, 6 * 185000 + 6 * 180000, SDS-PAGE) [Wakil 1983]; 185000 Da (alpha6,beta6, 6 * 185000 + 6 * 180000, SDS-PAGE) [Wakil 1983]; 203000 Da (alpha6,beta6, 6 * 213000 + 6 * 203000, Tris-glycine-SDS-PAGE) [Wakil 1983, Stoops 1978a, Stoops 1978b]; 213000 Da (alpha6,beta6, 6 * 213000 + 6 * 203000, Tris-glycine-SDS-PAGE) [Wakil 1983, Stoops 1978a, Stoops 1978b]; 2400000 Da (sedimentation velocity) [Wakil 1983, Stoops 1978a, Stoops 1978b]; MW of components [Schweizer 1973, Stoops 1980]; amino acid composition [Wieland 1979, Yein 1977, Stoops 1978b]; 2300000 Da (analytical ultracentrifugation) [Wieland 1979]; 2300000 sedimentation equilibrium [Lynen 1969]; 2370000 Da (sedimentation equilibrium method) [Stoops 1978b]
Temperature optimum in Saccharomyces cerevisiae: 22 °C (beta-ketoacyl synthetase activity, assay at) [Schweizer 1973]; 25 °C (assay at) [Stoops 1978a, Stoops 1980, Engeser 1979a]; 37 °C (assay at) [Yein 1977]; 37 assay at [Lynen 1969]
Stability in Saccharomyces cerevisiae: acylation of free protein amino groups leads to reversible dissociation into subunits [Wieland 1979]; low ionic strength leads to inactivation [Wieland 1979]; 2-mercaptoethanol, inactivation during storage [Lynen 1969]; PMSF ensures isolation of native enzyme [Stoops 1978b]
Storage in Saccharomyces cerevisiae: -15°C, stable in 90% ammonium sulfate solution containing 0.1 M potassium phosphate, pH 6.5, and 1 mM DTT [Wieland 1979, Lynen 1969]; 4°C, precipitate in 50% ammonium sulfate solution, several days [Lynen 1969]; -20°C, 1 month [Stoops 1978b]
Oxidation stability in Saccharomyces cerevisiae: under 100 atm nitrogen, at 4°C 1-20 h stable, 40% loss of activity after 40 h [Yein 1977]; under 100 atm oxygen, at 4°C 1-2 h stable, 48% and 90% loss of activity after 20 h and 40 h, respectively, DTT does not restore activity [Yein 1977]
Crystal structure in Saccharomyces cerevisiae: structure determined at 3.1 A resolution with its acyl carrier protein stalled at the active site of ketoacyl synthase. The structure shows the direct interaction of acyl carrier protein with one of the key catalytic centers in a multifunctional enzyme and suggest a model for substrate delivery that might apply to the other catalytic domains as well [Leibundgut 2007]; structure of the Saccharomyces cerevisiae FAS determined at 3.1 A resolution with its acyl carrier protein stalled at the active site of ketoacyl synthase. The structure of the yeast FAS complex shows the direct interaction of acyl carrier protein with one of the key catalytic centers in a multifunctional enzyme and suggests a model for substrate delivery [Leibundgut 2007]; crystal structure of yeast FAS reveals that this large, macromolecular assembly functions as a six-chambered reactor for fatty acid synthesis. Each of the six chambers functions independently and has in its chamber wall all of the catalytic units required for fatty acid priming, elongation, and termination, while one substrate-shuttling component, ACP, is located inside each chamber and functions like a swinging arm. Surprisingly, however, the step at which the reactor is activated must occur before the complete assembly of the particle since the PPT domain that attaches the pantetheine arm to ACP lies outside the assembly, inaccessible to ACP that lies inside. Remarkably, the architectural complexity of the FAS particle results in the simplicity of the reaction mechanisms for fatty acid synthesis [Lomakin 2007]; a gamma subunit of the 2.6 megadalton FAS16-FAS26 stabilizes a rotated FAS conformation and rearranges ACP domains from equatorial to axial positions. The gamma subunit spans the length of the FAS inner cavity, impeding reductase activities of FAS, regulating NADPH turnover by kinetic hysteresis at the ketoreductase, and suppressing off-pathway reactions at the enoylreductase. The gamma subunit delineates the functional compartment within FAS [Singh 2020]
Cloning in Saccharomyces cerevisiae: transformation technique, plasmid YEpFAS2 transformed to and expressed in Escherichia coli maxi-cells [Wakil 1983]; mutants [Schuster 1995]
Purification in Saccharomyces cerevisiae: isolation of alpha- and beta-subunits [Wakil 1983, Stoops 1978a]; isolation of alpha- and beta-subunits by citraconic and dimethylmaleic anhydride modification [Wakil 1983]; mutants [Schweizer 1973]; isolation of alpha- and beta-subunits by acylation [Wieland 1979]; isolation of alpha- and beta-subunits by citraconic and dimethylmaleic anhydride modification or as 3,4,5,6-tetrahydrophthalate derivatives [Stoops 1978a]; 900fold [Yein 1977]; isolation of peptides after proteolysis [Stoops 1978b]; isolation and sequencing of active-site peptides with transacylase activity [Engeser 1979b]
Renaturation in Saccharomyces cerevisiae: hydrolysis under mild acidic condition leads to unmodified subunits, which can be reconstituted to form a complex displaying about 60% of the original activity [Wieland 1979]
Application in Saccharomyces cerevisiae: biofuel production (Saccharomyces cerevisiae is engineered to produce fatty acid-derived biofuels and chemicals from simple sugars. All three primary genes involved in fatty acid biosynthesis, namely ACC1, FAS1 and FAS2 are overexpressed. Combining this metabolic engineering strategy with terminal converting enzymes (diacylglycerol-acyltransferase,fatty acyl-CoA thioesterase,fatty acyl-CoA reductase, and wax ester synthase for TAG,fatty acid, fatty alcohol and FAEE production, respectively) improves the production levels of all biofuel molecules and chemicals, Saccharomyces cerevisiae provides a compelling platform for a scalable, controllable and economic route to biofuel molecules and chemicals) [Runguphan 2014]; synthesis (short-chain acyl-CoA producing yeast Fas1 mutant R1834K/Fas2 fatty acid synthase variant is expressed together with carboxylic acid reductase from Mycobacterium marinum and phosphopantetheinyl transferase Sfp from Bacillus subtilis in a Saccharomyces cerevisiae DELTAfas1 DELTAfas2 DELTAfaa2 mutant strain. The synthesized octanoyl-CoA is endogenously converted to 1-octanol up to a titer of 26.0 mg/l in a 72-h fermentation. When octanoic acid is supplied externally to the yeast cells, it can be efficiently converted to 1-octanol. Additional overexpression of aldehyde reductase Ahr from Escherichia coli nearly completely prevents accumulation of octanoic acid and increases 1-octanol titers up to 49.5 mg/l. 1-octanol acts inhibitive before secretion) [Henritzi 2018]; synthesis (expression of heterologous cytochrome P450 enzyme in combination with their cognate reductase for omega-hydroxylation of octanoic acid in a yeast strain, whose fatty acid synthase is engineered for octanoic acid production, results in de novo biosynthesis of 8-hydroxyoctanoic acid up to 3 mg/l. Cytochromes P450 activities are limiting 8-hydroxyoctanoic acid synthesis. The hydroxylation of both externally added and intracellularly produced octanoic acid is strongly dependent on the carbon source used, with ethanol being preferred) [Wernig 2020]
Names used in Saccharomyces cerevisiae: FAS [Leibundgut 2007, Lomakin 2007]; yeast fatty acid synthase [Leibundgut 2007, Lomakin 2007]; FAS1 [Runguphan 2014]; fas2 [Runguphan 2014, Martinez-Montans 2020]
KM (mM) in Saccharomyces cerevisiae: specific activities for acetyl-CoA derivatives [Lynen 1969]; 0.067 NADPH [Lynen 1969]
Organism in Saccharomyces cerevisiae: baker's yeast [Lynen 1969]
Specific activity (µmol/min/mg) in Saccharomyces cerevisiae: 1.5 2.5 [Lynen 1969]
pH Optimum in Saccharomyces cerevisiae: 6.5 7 [Lynen 1969]

Protein in Mycolicibacterium phlei: studied in [Vagelos 1973, Vance 1973]
Substrates and products in Mycolicibacterium phlei: acetyl-CoA + 7 malonyl-CoA + 7 NADH + 7 NADPH + 14 H+ -> palmitoyl-CoA + 7 CoA + 7 CO2 + 7 NAD+ + 7 NADP+ + 7 H2O (primers instead of acetyl-CoA: propionyl-CoA, butyryl-CoA or hexanoyl-CoA) [Vance 1973]
Cofactors in Mycolicibacterium phlei: NADPH [Vagelos 1973]; NADH [Vance 1973]; NADPH (requirement) [Vance 1973]
Activators (+) in Mycolicibacterium phlei: 3-O-methylmannose (0.1 mM, lowers Km 4fold, activation by relieving product inhibition by binding long-chain acyl-CoA) [Vance 1973]; 6-O-methylglucose (0.1 mM, lowers Km 4fold, activation by relieving product inhibition by binding long-chain acyl-CoA) [Vance 1973]
KM in Mycolicibacterium phlei: 0.0096 mM for malonyl-CoA (in presence of polysaccharide) [Vance 1973]; 0.04 mM for malonyl-CoA [Vance 1973]; 0.09 mM for acetyl-CoA (in presence of polysaccharide) [Vance 1973]; 0.8 mM for acetyl-CoA [Vance 1973]
Specific activity in Mycolicibacterium phlei: 0.375 µmol/min/mg [Vance 1973]
Molecular weight in Mycolicibacterium phlei: 1390000 Da (sedimentation velocity data) [Vance 1973]
Stability in Mycolicibacterium phlei: low ionic strength, 0.005 M, leads to dissociation into subunits, partially reactivated by increasing the ionic strength to 0.5 M [Vance 1973]
Purification in Mycolicibacterium phlei: homogeneity [Vance 1973]
Renaturation in Mycolicibacterium phlei: low concentration of phosphate buffer causes dissociation into inactive species, reaggregation and reactivation can be partially achieved by dialysis against 0.5 M phosphate buffer [Vance 1973]

Protein in Corynebacterium ammoniagenes: studied in [Stuible 1997, Stuible 1996, Gajewski 2017a]
Substrates and products in Corynebacterium ammoniagenes: acetyl-CoA + 7 malonyl-CoA + 7 NADH + 7 NADPH + 14 H+ -> palmitoyl-CoA + 7 CoA + 7 CO2 + 7 NAD+ + 7 NADP+ + 7 H2O (product: FAS-A mainly synthesizes the C18 fatty acids oleate and stearate with only traces of palmitate, the major product of FAS-B is pamitate) [Stuible 1997]; acetyl-CoA + 7 malonyl-CoA + 7 NADH + 7 NADPH + 14 H+ -> palmitoyl-CoA + 7 CoA + 7 CO2 + 7 NAD+ + 7 NADP+ + 7 H2O (product: synthesis of saturated and unsaturated fatty acids, FAS-B cannot synthesize oleic acid) [Stuible 1996]
Specific activity in Corynebacterium ammoniagenes: 0.31 µmol/min/mg (FAS-A) [Stuible 1997]; 0.37 µmol/min/mg (FAS-B) [Stuible 1997]
Subunits in Corynebacterium ammoniagenes: identical subunits, SDS-PAGE [Stuible 1997]; hexamer (homohexamer) [Stuible 1996]
Molecular weight in Corynebacterium ammoniagenes: 324900 Da (calculated from nucleotide sequence) [Stuible 1996]
Purification in Corynebacterium ammoniagenes: purification of 2 structurally related but functionally differentiated fatty acid synthases: FAS-A and FAS-B, homogeneity [Stuible 1997]; FAS-A and FAS-B [Stuible 1996]
Application in Corynebacterium ammoniagenes: synthesis (design of a synthetic route consisting of two engineered FAS modules, module 1 optimized to produce octanoyl-CoA, and module 2 to nonreductively elongate this intermediate, yielding 6-heptyl-4-hydroxypyran-2-one) [Gajewski 2017a]

Protein in Euglena gracilis: studied in [Vagelos 1973]; var. bacillaris [Worsham 1993]
Inhibitors (-) in Euglena gracilis: cerulenin (complete inhibition of type II fatty acid synthase at 0.1 mM) [Worsham 1993]; iodoacetamide (complete inhibition of type II fatty acid synthase at 1 mM) [Worsham 1993]; N-ethylmaleimide (complete inhibition of type II fatty acid synthase at 1 mM) [Worsham 1993]; p-chloromercuribenzoate (complete inhibition of type II fatty acid synthase at 1 mM) [Worsham 1993]
Subunits in Euglena gracilis: two de novo fatty acid synthases, a true multienzyme complex in the cytosol and a plastid-localized type II fatty acid synthase composed of discrete enzymes and acyl carrier protein [Worsham 1993]
Molecular weight in Euglena gracilis: MW of components [Worsham 1993]
Purification in Euglena gracilis: partial purification of components [Worsham 1993]

Protein in Candida parapsilosis: studied in [Nguyen 2009]
Inhibitors (-) in Candida parapsilosis: cerulenin [Nguyen 2009]
Function in Candida parapsilosis: malfunction (construction of Fas2 disruptants influences virulence, unability to form normal biofilms) [Nguyen 2009]; physiological function (essential for growth in absence of exogenous fatty acids, involved in unsatured fatty acid production) [Nguyen 2009]
Variants in Candida parapsilosis: FAS2 KO cells, construction of Fas2 disruptants influences virulence, unability to form normal biofilms [Nguyen 2009]
Application in Candida parapsilosis: medicine (potential treatment of infection of humans with Candida parapsilosis) [Nguyen 2009]
Names used in Candida parapsilosis: CpFas2 [Nguyen 2009]; fas2 [Nguyen 2009]; fatty acid synthase [Nguyen 2009]

Protein in Vibrio harveyi: studied in [Gong 2003]
Variants in Vibrio harveyi: A45C (about 5% reduction in overall enzyme activity) [Gong 2003]; A45G (about 15% reduction in overall enzyme activity) [Gong 2003]; A45W (about 10% reduction in overall enzyme activity) [Gong 2003]; E41D (about 10% reduction in overall enzyme activity) [Gong 2003]; E41K (no residual activity) [Gong 2003]; V43I (no reduction in overall enzyme activity) [Gong 2003]

References:
[Vagelos 1973] Vagelos, R.P. Acyl group transfer (acyl carrier protein) (1973), The Enzymes, 3rd Ed. (Boyer, P. D. , ed. ), 8, 155-199.
[Worsham 1993] Worsham, L.M.S.; Williams, S.G.; Ernst-Fonberg, M.L. Early catalytic steps of Euglena gracilis chloroplast type II fatty acid synthase (1993), Biochim. Biophys. Acta, 1170, 62-71.
[Wakil 1983] Wakil, S.J.; Stoops, J.K.; Joshi, V.C. Fatty acid synthesis and its regulation (1983), Annu. Rev. Biochem., 52, 537-579.
[Stuible 1997] Stuible, H.P.; Meurer, G.; Schweizer, E. Heterologous expression and biochemical characterization of two functionally different type I fatty acid synthases from Brevibacterium ammoniagenes (1997), Eur. J. Biochem., 247, 268-273.
[Stuible 1996] Stuible, H.P.; Wagner, C.; Andreou, J.; Guter, G.; Haselmann, J.; Schweizer, E. Identification and functional differentiation of two type I fatty acid synthases in Brevibacterium ammoniagenes (1996), J. Bacteriol., 178, 4787-4793.
[Schweizer 1973] Schweizer, E.; Kniep, B.; Castorph, H.; Holzner, U. Pantetheine-free mutants of the yeast fatty-acid-synthetase complex (1973), Eur. J. Biochem., 39, 353-362.
[Ziegenhorn 1972] Ziegenhorn, J.; Niedermeier, R.; Nussler, C.; Lynen, F. Study of the acetyltransferase component of fatty acid synthetase of yeast (1972), Eur. J. Biochem., 30, 285-300.
[Wieland 1979] Wieland, F.; Renner, L.; Verfurth, C.; Lynen, F. Studies on the multi-enzyme complex of yeast fatty-acid synthetase. Reversible dissociation and isolation of two polypeptide chains (1979), Eur. J. Biochem., 94, 189-197.
[Stoops 1978a] Stoops, J.K.; Wakil, S.J. The isolation of the two subunits of yeast fatty acid synthetase (1978), Biochem. Biophys. Res. Commun., 84, 225-231.
[Yein 1977] Yein, F.; Brown, O.R. Comparative inactivation of yeast fatty acid synthetase component enzymes by 100 atmospheres of oxygen (1977), Biochim. Biophys. Acta, 486, 421-428.
[Lynen 1969] Lynen, F. Yeast fatty acid synthase (1969), Methods Enzymol., 14, 17-33.
[Stoops 1978b] Stoops, J.K.; Wakil, S.J. Studies on the yeast fatty acid synthetase. Subunit composition and structural organization of a large multifunctional enzyme complex (1978), J. Biol. Chem., 253, 4464-4475.
[Stoops 1980] Stoops, J.K.; Wakil, S.J. Yeast fatty acid synthetase: structure-function relationship and nature of the beta-ketoacyl synthetase site (1980), Proc. Natl. Acad. Sci. USA, 77, 4544-4548.
[Engeser 1979a] Engeser, H.; Hubner, K.; Straub, J.; Lynen, F. Identity of malonyl and palmitoyl transferase of fatty acid synthetase from yeast. Functional interrelationships between the acyl transferases (1979), Eur. J. Biochem., 101, 407-412.
[Engeser 1979b] Engeser, H.; Hubner, K.; Straub, J.; Lynen, F. Identity of malonyl and palmitoyl transferase of fatty acid synthetase from yeast. 2. A comparison of active-site peptides (1979), Eur. J. Biochem., 101, 413-422.
[Vance 1973] Vance, D.E.; Mitsuhashi, O.; Bloch, K. Purification and properties of the fatty acid synthetase from Mycobacterium phlei (1973), J. Biol. Chem., 248, 2303-2309.
[Dittrich 1998] Dittrich, F.; Zajonc, D.; Huhne, K.; Hoja, U.; Ekici, A.; Greiner, E.; Klein, H.; Hofmann, J.; Bessoule, J.J.; Sperling, P.; Schweizer, E. Fatty acid elongation in yeast. Biochemical characteristics of the enzyme system and isolation of elongation-defective mutants (1998), Eur. J. Biochem., 252, 477-485.
[Schuster 1995] Schuster, H.; Rautenstrauss, B.; Mittag, M.; Stratmann, D.; Schweizer, E. Substrate and product binding sites of yeast fatty acid synthase. Stoichiometry and binding kinetics of wild-type and in vitro mutated enzymes (1995), Eur. J. Biochem., 228, 417-424.
[Gong 2003] Gong, H.; Byers, D.M. Glutamate-41 of Vibrio harveyi acyl carrier protein is essential for fatty acid synthase but not acyl-ACP synthetase activity (2003), Biochem. Biophys. Res. Commun., 302, 35-40.
[Leibundgut 2007] Leibundgut, M.; Jenni, S.; Frick, C.; Ban, N. Structural basis for substrate delivery by acyl carrier protein in the yeast fatty acid synthase (2007), Science, 316, 288-290.
[Lomakin 2007] Lomakin, I.B.; Xiong, Y.; Steitz, T.A. The crystal structure of yeast fatty acid synthase, a cellular machine with eight active sites working together (2007), Cell, 129, 319-332.
[Nguyen 2009] Nguyen, L.N.; Trofa, D.; Nosanchuk, J.D. Fatty acid synthase impacts the pathobiology of Candida parapsilosis in vitro and during mammalian infection (2009), PLoS ONE, 4, e8421.
[Runguphan 2014] Runguphan, W.; Keasling, J. Metabolic engineering of Saccharomyces cerevisiae for production of fatty acid-derived biofuels and chemicals (2014), Metab. Eng., 21, 103-113 .
[Henritzi 2018] Henritzi, S.; Fischer, M.; Grininger, M.; Oreb, M.; Boles, E. An engineered fatty acid synthase combined with a carboxylic acid reductase enables de novo production of 1-octanol in Saccharomyces cerevisiae (2018), Biotechnol. Biofuels, 11, 150 .
[Singh 2020] Singh, K.; Graf, B.; Linden, A.; Sautner, V.; Urlaub, H.; Tittmann, K.; Stark, H.; Chari, A. Discovery of a regulatory subunit of the yeast fatty acid synthase (2020), Cell, 180, 1130-1143 .
[Wernig 2020] Wernig, F.; Boles, E.; Oreb, M. De novo biosynthesis of 8-hydroxyoctanoic acid via a medium-chain length specific fatty acid synthase and cytochrome P450 in Saccharomyces cerevisiae (2020), Metab. Eng. Commun., 10, e00111 .
[Gajewski 2017a] Gajewski, J.; Buelens, F.; Serdjukow, S.; Janssen, M.; Cortina, N.; Grubmueller, H.; Grininger, M. Engineering fatty acid synthases for directed polyketide production (2017), Nat. Chem. Biol., 13, 363-365 .
[Gajewski 2017b] Gajewski, J.; Pavlovic, R.; Fischer, M.; Boles, E.; Grininger, M. Engineering fungal de novo fatty acid synthesis for short chain fatty acid production (2017), Nat. Commun., 8, 14650 .
[Fischer 2020] Fischer, M.; Joppe, M.; Mulinacci, B.; Vollrath, R.; Konstantinidis, K.; Koetter, P.; Ciccarelli, L.; Vonck, J.; Oesterhelt, D.; Grininger, M. Analysis of the co-translational assembly of the fungal fatty acid synthase (FAS) (2020), Sci. Rep., 10, 895 .
[Martinez-Montans 2020] Martinez-Montans, F.; Casanovas, A.; Sprenger, R.; Topolska, M.; Marshall, D.; Moreno-Torres, M.; Poad, B.; Blanksby, S.; Hermansson, M.; Jensen, O.; Ejsing, C. Phosphoproteomic analysis across the yeast life cycle reveals control of fatty acyl chain length by phosphorylation of the fatty acid synthase complex (2020), Cell Rep., 32, 108024.
[Pozdniakova 2023] Pozdniakova, T.A.; Cruz, J.P.; Silva, P.C.; Azevedo, F.; Parpot, P.; Domingues, M.R.; Carlquist, M.; Johansson, B. Optimization of a hybrid bacterial/Arabidopsis thaliana fatty acid synthase system II in Saccharomyces cerevisiae (2023), Metab. Eng. Commun., 17, e00224.
[Blank 2023] Blank, H.M.; Griffith, W.P.; Polymenis, M. Targeting APEX2 to the mRNA encoding fatty acid synthase beta in yeast identifies interacting proteins that control its abundance in the cell cycle (2023), Mol. Biol. Cell, 34, br20.